Heme O biosynthesis in Mycolicibacterium vanbaalenii (strain DSM 7251 / JCM 13017 / BCRC 16820 / KCTC 9966 / NRRL B-24157 / PYR-1) (Mycobacterium vanbaalenii)

Class: Porphyrin-containing compound metabolism

Sub-pathway: heme O from protoheme
Step 1 of 1: Protoheme IX farnesyltransferase, gene ctaB (Mvan_2721), UniProt A1T8M8, EC 2.5.1.141
  heme b + (2E,6E)-farnesyl diphosphate + H2O = Fe(II)-heme o + diphosphate [RHEA:28070]
  Location: Cell membrane; Multi-pass membrane protein
  Function: Converts heme B (protoheme IX) to heme O by substitution of the vinyl group on carbon 2 of heme B porphyrin ring with a hydroxyethyl farnesyl side group.
  Evidence for the pathway: by sequence model
